Candidate Homo sapiens genes, from OCR of the figure and alias matching: IGF1, IRS1, SMAD2, SMAD3, SMAD4

Caption: Regulation of muscle mass. The maintenance of muscle mass is the result of a tight equilibrium between hypertrophic and atrophic signaling pathways. A major advance in the understanding of the regulation of muscle proteolysis was the identification of two muscle-specific E3 ligases, atrogin-1 and Muscle Ring Finger protein 1 (MuRF1), that are directly involved in several atrophic conditions. These E3 ligases act as the substrate recognition component of the ubiquitination system, therefore preventing nonspecific protein degradation by the proteasome complex. Of note, the ubiquitin-proteosome (UbP) is unable to degrade native and intact contractile structures. Preliminary steps aimed at disrupting the myofibrillar assembly are necessary before contractile protein degradation can be initiated. Among them, the autophagy/lysosomal pathway is receiving a great deal of attention, because it may be the most important proteolytic pathway in some experimental models of muscle atrophy. The activation of the muscle-specific E3 ligases is under the control of various pathways: (1) the Forkhead box O (FOXO) class of transcription factors enhances the nuclear transcription of MuRF1 and atrogin-1 unless they are phosphorylated and inactivated by AKT. Conversely, depressed AKT activity and reduced FOXOs phosphorylation will allow FOXOs nuclear translocation and the induction of MuRF1 and atrogin-1; (2) proinflammatory cytokines can activate the nuclear factor (NF)-κB, which in turn can also induce atrophy through the activation of MuRF1; (3) the mitogen-activated protein kinases (MAPK) pathway can be triggered by reactive oxygen species (ROS) and has been implicated in the activation of the UbP pathway and in the initiation of the cachectic process in rodent and cell models of muscle atrophy. Among the various members of the MAPK family, p38 MAPK has received considerable attention because it stimulates the expression of atrogin-1, whereas its inhibition prevents muscle atrophy. JNK MAPK has also been implicated in the atrophying process in some experimental models, although its role is less convincing compared with p38. Myostatin, a negative regulator of muscle mass, is able to halt muscle growth by direct inhibition of the kinase activity of AKT or, through the SMAD signaling pathway, by inhibiting satellite cell replication and differentiation by blocking the activity of myogenic differentiation factor-D (MyoD). Myostatin is also able to enhance the proteasomal-dependent degradation of contractile protein by increasing the transcriptional activity of FOXO-1. Activation of the atrophic cascade is opposed by the hypertrophic response. In this regard, the importance of the insulin-like growth factor-1 (IGF-1) pathway to promote muscle growth has been appreciated for some years. The protein synthesis response to IGF-1 is mediated through AKT. On phosphorylation, AKT phosphorylates several proteins whose activation (mammalian target of rapamycin [mTOR] and 70-kD ribosomal S6 protein [p70S6] kinase) or inhibition (glycogen synthase kinase-3β [GSK3β]) will enhance protein synthesis. IGF-1 may also suppress protein degradation by down-regulating atrogin-1 again via the PI3K/AKT pathway as well as FOXOs phosphorylation and entrapment in the cytoplasm.
Paper: An Official American Thoracic Society/European Respiratory Society Statement: Update on Limb Muscle Dysfunction in Chronic Obstructive Pulmonary Disease. François Maltais, et al. Am J Respir Crit Care Med. 2014 May 1;189(9):e15-e62. PMC4098112, Figure 1
Pathway figure: Regulation of muscle mass
